Pathway figure: Fructose-Bisphophate Aldolase Exhibits Functional Roles between Carbon Metabolism and the hrp System in Rice Pathogen Xanthomonas oryzae pv. oryzicola
Paper: Fructose-Bisphophate Aldolase Exhibits Functional Roles between Carbon Metabolism and the hrp System in Rice Pathogen Xanthomonas oryzae pv. oryzicola . Wei Guo, et al. PLoS One. 2012;7(2):e31855. PMC3285194, F7

Caption: The lined arrows from the carbohydrates in dashed-line boxes or the double lined arrows from the intermediates indicate carbon flows in glycolysis, gluconeogenesis, pentose phosphate pathway (PPP), entner–doudoroff (ED) and tricarboxylic acid (TCA) cycle pathways, respectively. The grey box displays fbaB encodes a fructose-bisphophate aldolase that converts vertically fructose-1,6-bisphosphate to dihydroxyacetone phosphate and glyceraldehyde 3-phosphate. The mutation in fbaB has no influence on ED and PPP pathways, but impairs glycolysis of the pathogen to use fructose and block gluconeogenesis to use pyruvate and malate. The expression of an unknown regulator in a cycled question mark may be enhanced by galactose, glucose, mannose, sucrose, fructose and pyruvate (as shown by dash-lined arrow) and repressed by malate (a dash-lined arrow with a stop bar). The unkown factor may differentially regulate the expression of hrpG or/and hrpX which down-regulate the expression of fbaB (a dash-lined arrow with a stop bar). The unknown regulator may also control the transcripts of hrcC, hrpE and hpa3 (other than other hrp-hrc-hpa genes) which are not completely regulated by HrpG and HrpX . Being the components of the T3SS apparatus, HrcC, HrpE and Hpa3 may faciliate X. oryzae pv. oryzicola to utilize the intermediates, like pyruvate and malate, of the TCA cycle from plants.
